Astounding World of Glycans from Giant Viruses
The Astounding World of Glycans from Giant Viruses. Immacolata Speciale, et al. Chem Rev. 2022 Oct 26;122(20):15717-15766. PMC9614988, F6

Biosynthetic pathway encoded by Megavirus chilensis to produce two UDP-2,6-dideoxy-β-l-HexNAc. UDP-β-l-RhaNAc is produced by four reactions carried out by two bifunctional enzymes, Mg534 and Mg535, both resembling prokaryotic enzymes. The crystallographic structure of Mg534 is reported and colored according to its secondary structure elements (α-helices in red, β-sheets in cyan, and loops in gray). UDP-β-l-QuiNAc is produced from UDP-β-l-RhaNAc by C-2 epimerization promoted by Mg536. The activities of Mg534 and Mg535 have been experimentally validated, while that of Mg536 was predicted in silico, and it is supported by the monosaccharide analysis of Megavirus chilensis fibrils.

Possible Homo sapiens genes, matched automatically to the figure's text: LARP6, HMGN4, UGDH, UXS1, DECR1
